Zfp369 (MGI:MGI:2176229)
Organism: Mus musculus
Type: Gene Ontology causal activity model

Annotated activities:
- Zfp369 acts causally upstream of or within regulation of cell cycle [direct assay: PMID 11750124]
- Zfp369 has protein binding; input Zfp110 [physical interaction: PMID 11750124]
- Zfp369 has protein binding; input Ngfr [physical interaction: PMID 11750124]
Other statements:
- Zfp369 (located in nucleus) [direct assay: PMID 11750124]